1,5,9,13-tetraazatridecane (cpd22777) in ModelSEED biochemistry

formula C9H27N4, charge 3, mass 188.0; SMILES NCCC[NH2+]CCC[NH2+]CCC[NH3+]; InChIKey ZAXCZCOUDLENMH-UHFFFAOYSA-Q

Synonyms: 3,3,3-tetramine; N,N'-bis(3-aminopropyl)-1,3-propanediamine; N,N'-bis(3-azaniumylpropyl)propane-1,3-bis(aminium); norspermine; thermine

MetaCyc CPD-10689; ChEBI 58704

Formed in:
- S-Adenosylmethioninamine + Bis(3-aminopropyl)amine => H+ + 5-Methylthioadenosine + 1,5,9,13-tetraazatridecane (rxn40871, EC 2.5.1.126)
Consumed in:
- H2O + O2 + 1,5,9,13-tetraazatridecane => H2O2 + 3-Aminopropanal + Bis(3-aminopropyl)amine (rxn20936, EC 1.5.3.16)
- S-Adenosylmethioninamine + 1,5,9,13-tetraazatridecane => H+ + 5-Methylthioadenosine + N-(3-aminopropyl)-N'-(3-((3-aminopropyl)amino)propyl)-1,3-propanediamine (rxn46744, EC 2.5.1.127)